Signed pathway graph from Reactome. Organism: Homo sapiens.

- ATP activates or gives rise to (+) D-Fructose 1-phosphate; D-Glyceraldehyde 3-phosphate; ADP
- D-fructose activates or gives rise to (+) ADP; D-Fructose 1-phosphate
- K+ activates or gives rise to (+) D-Fructose 1-phosphate
- KHK activates or gives rise to (+) D-Fructose 1-phosphate
- D-Fructose 1-phosphate activates or gives rise to (+) Glycerone phosphate; D-Glyceraldehyde
- D-Glyceraldehyde activates or gives rise to (+) D-Glyceraldehyde 3-phosphate; ADP
- ADP inhibits (-) D-Fructose 1-phosphate

Genes (1): KHK

Pathway: Fructose catabolism